Regulated entity: XPO5
Type: protein
Organism: Homo sapiens
Identifier: Q9HAV4
Protein name: Exportin-5

Curated causal relations that act on it:
1. PIN1 (Peptidyl-prolyl cis-trans isomerase NIMA-interacting 1) down-regulates the activity of XPO5 by isomerization; target modified by phosphorylation:Ser416;Ser497;Thr345.
  Evidence (PMID 27846390; Homo sapiens): Here we show that ERK suppresses pre-miRNA export from the nucleus through phosphorylation of exportin-5 (XPO5) at T345/S416/S497. After phosphorylation by ERK, conformation of XPO5 is altered by prolyl isomerase Pin1, resulting in reduction of pre-miRNA loading.
2. ERK1/2 (protein family: MAPK3, MAPK1) down-regulates the activity of XPO5 by phosphorylation at Ser497 (GSLCSVFsPSFVQWE), Ser416 (GFPSKTDsPSCEYSR), Thr345 (GADSDVEtPSNFGKY).
  Evidence (PMID 27846390; Homo sapiens, HEK-293 cell): Here we show that ERK suppresses pre-miRNA export from the nucleus through phosphorylation of exportin-5 (XPO5) at T345/S416/S497. After phosphorylation by ERK, conformation of XPO5 is altered by prolyl isomerase Pin1, resulting in reduction of pre-miRNA loading.
3. Gbeta (protein family: GNB5, GNB3, GNB1, GNB2, GNB4) down-regulates the activity of XPO5 by phosphorylation.
  Evidence (PMID 27846390; Homo sapiens, HEK-293 cell; inferred from 70% family members): Here we show that ERK suppresses pre-miRNA export from the nucleus through phosphorylation of exportin-5 (XPO5) at T345/S416/S497. After phosphorylation by ERK, conformation of XPO5 is altered by prolyl isomerase Pin1, resulting in reduction of pre-miRNA loading.
4. MAPK1 (Mitogen-activated protein kinase 1) down-regulates the activity of XPO5 by phosphorylation at Ser416 (GFPSKTDsPSCEYSR), Thr345 (GADSDVEtPSNFGKY), Ser497 (GSLCSVFsPSFVQWE).
  Evidence (PMID 27846390; Homo sapiens, HEK-293 cell): Here we show that ERK suppresses pre-miRNA export from the nucleus through phosphorylation of exportin-5 (XPO5) at T345/S416/S497. After phosphorylation by ERK, conformation of XPO5 is altered by prolyl isomerase Pin1, resulting in reduction of pre-miRNA loading.
5. MAPK3 (Mitogen-activated protein kinase 3) down-regulates the activity of XPO5 by phosphorylation at Ser497 (GSLCSVFsPSFVQWE), Thr345 (GADSDVEtPSNFGKY), Ser416 (GFPSKTDsPSCEYSR).
  Evidence (PMID 27846390; Homo sapiens): Here we show that ERK suppresses pre-miRNA export from the nucleus through phosphorylation of exportin-5 (XPO5) at T345/S416/S497. After phosphorylation by ERK, conformation of XPO5 is altered by prolyl isomerase Pin1, resulting in reduction of pre-miRNA loading.